Organism: Mus musculus

Receptors in cell-cell communication lists:
- Gabbr1 (Gamma-aminobutyric acid type B receptor subunit 1): listed by CellChatDB v2; GABA-B signalling; non-protein signaling; PMID 32871173, 30541966
- Gabbr2 (Gamma-aminobutyric acid type B receptor subunit 2): listed by CellChatDB v2; GABA-B signalling; non-protein signaling; PMID 32871173, 30541966
- Gabra1+Gabrb2: listed by CellChatDB v2; GABA-A signalling; non-protein signaling; PMID 34417930, 23038269
- Gabra1+Gabrb2+Gabrd: listed by CellChatDB v2; GABA-A signalling; non-protein signaling; PMID 34417930, 23038269
- Gabra1+Gabrb2+Gabrg2: listed by CellChatDB v2; GABA-A signalling; non-protein signaling; PMID 34417930, 23038269
- Gabra1+Gabrb3: listed by CellChatDB v2; GABA-A signalling; non-protein signaling; PMID 34417930, 23038269
- Gabra1+Gabrb3+Gabrg2: listed by CellChatDB v2; GABA-A signalling; non-protein signaling; PMID 34417930, 23038269
- Gabra2+Gabrb3+Gabrg2: listed by CellChatDB v2; GABA-A signalling; non-protein signaling; PMID 34417930, 23038269
- Gabra3+Gabrb3+Gabre: listed by CellChatDB v2; GABA-A signalling; non-protein signaling; PMID 34417930, 23038269
- Gabra3+Gabrb3+Gabrg2: listed by CellChatDB v2; GABA-A signalling; non-protein signaling; PMID 34417930, 23038269
- Gabra3+Gabrb3+Gabrq: listed by CellChatDB v2; GABA-A signalling; non-protein signaling; PMID 34417930, 23038269
- Gabra4+Gabrb2+Gabrd: listed by CellChatDB v2; GABA-A signalling; non-protein signaling; PMID 34417930, 23038269
- Gabra4+Gabrb3+Gabrd: listed by CellChatDB v2; GABA-A signalling; non-protein signaling; PMID 34417930, 23038269
- Gabra4+Gabrb3+Gabrg2: listed by CellChatDB v2; GABA-A signalling; non-protein signaling; PMID 34417930, 23038269
- Gabra5+Gabrb3+Gabrg2: listed by CellChatDB v2; GABA-A signalling; non-protein signaling; PMID 34417930, 23038269
- Gabra6+Gabrb3+Gabrd: listed by CellChatDB v2; GABA-A signalling; non-protein signaling; PMID 34417930, 23038269
- Gabra6+Gabrb3+Gabrg2: listed by CellChatDB v2; GABA-A signalling; non-protein signaling; PMID 34417930, 23038269

Ligand: Slc6a13+Gad1